Impacts of Nitrogen Deficiency on Wheat (Triticum aestivum L.) Grain During the Medium Filling Stage: Transcriptomic and Metabolomic Comparisons
Impacts of Nitrogen Deficiency on Wheat (Triticum aestivum L.) Grain During the Medium Filling Stage: Transcriptomic and Metabolomic Comparisons. Yanjie Wang, et al. Front Plant Sci. 2021;12:674433. PMC8371442, F8

Metabolic pathway network of differentially accumulated metabolites under N0 and Nck conditions. The relative content levels of metabolites are shown in column charts: orange color column represents N0, and blue color represents Nck. The words in green color represent down-regulated metabolites, and those in red color represent up-regulated metabolites. The errors are shown in all bar graphs, and a significant difference between N0 and Nck in each metabolite is also evaluated, *P < 0.05 significant difference, **P < 0.01 extremely significant difference.
